guanfacine
Type: synthetic organic, approved drug

Targets:
α2A-adrenoceptor [ADRA2A] (agonist; pIC50 8.0; human; PMID 36101495)
α2A-adrenoceptor [ADRA2A] (agonist, partial agonist; pKi 6.6-7.3; human; PMID 9605427, 9283709, 36101495)
α2B-adrenoceptor [ADRA2B] (agonist, full agonist; pIC50 8.7; human; PMID 36101495)
α2B-adrenoceptor [ADRA2B] (agonist, full agonist; pKi 5.8-6.5; human; PMID 9605427, 36101495)
α2C-adrenoceptor [ADRA2C] (agonist; pIC50 7.2; human; PMID 36101495)
α2C-adrenoceptor [ADRA2C] (agonist; pKi 5.4-6.2; human; PMID 9605427, 36101495)